A KEGG ortholog group

Pathways:
- NOD-like receptor signaling pathway (map04621)
- IL-17 signaling pathway (map04657)
- Staphylococcus aureus infection (map05150)

Functional classification:
- KEGG Orthology (KO) > Brite Hierarchies > Protein families: signaling and cellular processes > Transporters
- Transporters > Other transporters > Pores ion channels

The ortholog described above: beta-defensin 4
KEGG ortholog K21100
Symbol: DEFB4

Genes in model organisms:
- Homo sapiens (human): DEFB4B, 124906748, DEFB4A
- Mus musculus (house mouse): Defb6, Defb3, Defb4
- Rattus norvegicus (rat): Defb5, Defb4

Cross-references:
- GO: 0031731
- TC: 1.C.85.1.2

References:
- Liu L et al. Structure and mapping of the human beta-defensin HBD-2 gene and its expression at sites of inflammation. Gene 222:237-44 (1998) PMID:9831658
